Data on one enzyme class from the literature (BRENDA)
Reaction: UDP-alpha-D-glucose + an anthocyanidin 3-O-beta-D-sambubioside = UDP + an anthocyanidin 5-O-beta-D-glucoside 3-O-beta-D-sambubioside

Natural substrates and products:
- UDP-alpha-D-glucose + an anthocyanidin 3-O-beta-D-sambubioside -> UDP + an anthocyanidin 5-O-beta-D-glucoside 3-O-beta-D-sambubioside; Matthiola incana [Teusch 1986]

Substrates and products:
- substrate specificity, overview. The enzyme catalyzes the transfer of the glucosyl moiety of uridine 5'-diphosphoglucose to the 5-hydroxyl group of pelargonidin and cyanidin 3-glycosides and acylated derivatives. The best substrate for 5-glucosylation is the 3-xylosylglucoside acylated with 4-coumarate, followed by the 3-xylosylglucoside and by the acylated (4-coumarate) 3-glucoside. The 3-glucosides themselves are a very poor substrates. No activity with UDP-xylose, -galactose, -glucuronic acid and -mannose, ADP-glucose, GDP-glucose, and CDP-glucose; Matthiola incana [Teusch 1986]
- dTDP-alpha-D-glucose + cyanidin 3-O-beta-D-sambubioside -> dTDP + cyanidin 5-O-beta-D-glucoside 3-O-beta-D-sambubioside; Matthiola incana [Teusch 1986]
- dTDP-alpha-D-glucose + pelargonidin 3-O-beta-D-sambubioside -> dTDP + pelargonidin 5-O-beta-D-glucoside 3-O-beta-D-sambubioside; Matthiola incana [Teusch 1986]
- UDP-alpha-D-glucose + cyanidin 3-O-(6-O-(4-coumaroyl))-beta-D-sambubioside -> UDP + cyanidin 5-O-beta-D-glucosyl-3-O-(6-O-(4-coumaroyl))-beta-D-sambubioside; Matthiola incana [Teusch 1986]
- UDP-alpha-D-glucose + cyanidin 3-O-beta-D-sambubioside -> UDP + cyanidin 5-O-beta-D-glucoside 3-O-beta-D-sambubioside; Matthiola incana [Teusch 1986]
- UDP-alpha-D-glucose + pelargonidin 3-O-(4-coumaroyl)-beta-D-sambubioside -> UDP + pelargonidin 5-O-beta-D-glucoside 3-O-beta-(4-coumaroyl)-D-sambubioside; Matthiola incana [Teusch 1986]
- UDP-alpha-D-glucose + pelargonidin 3-O-beta-D-sambubioside -> UDP + pelargonidin 5-O-beta-D-glucoside 3-O-beta-D-sambubioside; Matthiola incana [Teusch 1986]

Metals and ions:
- no effect by Ca2+, Mg2+, and KCN; Matthiola incana [Teusch 1986]

Inhibitors (-):
- no inhibition by diethyl dithiocarbamate; Matthiola incana [Teusch 1986]
- Co2+ (32% inhibition at 1 mM); Matthiola incana [Teusch 1986]
- Cu2+ (complete inhibition at 1 mM); Matthiola incana [Teusch 1986]
- diethyl dicarbonate (20% inhibition at 2 mM); Matthiola incana [Teusch 1986]
- EDTA (32% inhibition at 2 mM); Matthiola incana [Teusch 1986]
- Fe2+ (41% inhibition at 1 mM); Matthiola incana [Teusch 1986]
- Mn2+ (10% inhibition at 1 mM); Matthiola incana [Teusch 1986]
- Zn2+ (50-60% inhibition at 1 mM); Matthiola incana [Teusch 1986]

Source tissue:
- flower; Matthiola incana [Teusch 1986]

pH optimum:
- 7.5; Matthiola incana [Teusch 1986]

pH range:
- 6-8.5 (activity range); Matthiola incana [Teusch 1986]

Temperature optimum:
- 35 °C (assay at); Matthiola incana [Teusch 1986]

Cloning:
- genotyping; Matthiola incana [Teusch 1986]

Enzyme: EC 2.4.1.295: anthocyanin 3-O-sambubioside 5-O-glucosyltransferase.
Class: Transferases > Glycosyltransferases > Hexosyltransferases
Synonyms: 5GT, UDP-glucose: anthocyanin 5-O-glucosyltransferase
MetaCyc pathways: anthocyanidin modification (Arabidopsis); anthocyanidin sambubioside biosynthesis
Protein:
- R.Br.; different lines, overview; Matthiola incana [Teusch 1986]
Names used:
- 5GT; Matthiola incana [Teusch 1986]
- UDP-glucose: anthocyanin 5-O-glucosyltransferase; Matthiola incana [Teusch 1986]

References:
[Teusch 1986] Teusch, M.; Forkmann, G.; Seyffert, W. Genetic control of UDP-glucose: anthocyanin 5-O-glucosyltransferase from flowers of Matthiola incana R.Br (1986), Planta, 168, 586-591.